Organism: Homo sapiens

Regulation collected from pathway and interaction resources:
- EPHA4 (Ephrin type-A receptor 4) activates [this gene product] [HPRD, PhosphoPoint, SPIKE, SignaLink3, Wang; PMID 12775584, 16189514, 23331499]
- EPHB2 (Ephrin type-B receptor 2) inhibits [this gene product] [SIGNOR, Sparser, iPTMnet; PMID 21029865, 30682817]
- Phosphorylation at Tyr353 by EPHB2 [SIGNOR, Sparser; PMID 21029865, 30682817]
- Binding partners, no direction known: CEP55 [HINT, HuRI, IntAct; PMID 26871637, 25416956, 32296183]; MOB4 [HPRD, SPIKE; PMID 16189514]

Intercellular roles and location: intracellular
SignaLink pathways: Receptor tyrosine kinase

Target: ARHGEF15
Identifier: O94989
Protein name: Rho guanine nucleotide exchange factor 15